superpathway of ornithine degradation (MetaCyc pathway; reactions matched in BKMS-react)

- ornithine decarboxylase (EC 4.1.1.17) [Homo sapiens ODC1; Mus musculus Odc1; Saccharomyces cerevisiae S288C SPE1; Escherichia coli K-12 speC, speF]; lysine decarboxylase (EC 4.1.1.18) [Escherichia coli K-12 ldcC, cadA]; arginine decarboxylase (EC 4.1.1.19) [Escherichia coli K-12 adiA, speA; Arabidopsis thaliana ADC1, ADC2; Bacillus subtilis subsp. subtilis str. 168 speA]; diaminobutyrate decarboxylase (EC 4.1.1.86); lysine/ornithine carboxy-lyase (EC 4.1.1.B12): L-ornithine = putrescine + CO2
   note: natural substrates
   ids: KEGG R00670; MetaCyc ORNDECARBOX-RXN; SABIO-RK 1050; BRENDA BR277
- no enzyme assigned; putrescine-2-oxoglutarate transaminase (EC 2.6.1.82) [Escherichia coli K-12 patA]: 4-aminobutanal = 1-pyrroline + H2O
   note: natural substrates
   ids: MetaCyc RXN-6423; BRENDA BR48747
Gene names in square brackets are Swiss-Prot proteins with that EC number.